Relations of Homo sapiens GDF7 in Comparative Toxicogenomics Database, through Pathway Commons
Pathway Commons computed the links between genes from records about chemicals. Many just mean that two genes share a chemical or a treatment in the cited papers.

GDF7 is affected by 2,2',4,4'-Tetrabromodiphenyl ether [PMID 31326446]; 3,3',5,5'-tetrabromobisphenol A [PMID 31326446]; CGP 52608 [PMID 28238834]; Tetrachlorobisphenol A [PMID 31326446]; benzo[a]pyrene [PMID 27901495]; cyclosporin A [PMID 33631201]; decabromodiphenyl ether [PMID 31326446]; dioxygen [PMID 26516004]; fonofos [PMID 22847954]; parathion [PMID 22847954]; rotenone [PMID 36586010]; terbufos [PMID 22847954]; triclosan [PMID 30510588]; urethane [PMID 28818685]; valproic acid [PMID 29154799].
GDF7 is in a complex with RORA.